# Ectonucleoside triphosphate diphosphohydrolase 1 (gene ENTPD1, UniProt O18956, BMDBP00163)

Organism: Bos taurus
Type: enzyme
EC: 3.6.1.5
General function: Involved in ATP binding
Specific function: In the nervous system, could hydrolyze ATP and other nucleotides to regulate purinergic neurotransmission. Could also be implicated in the prevention of platelet aggregation by hydrolyzing platelet-activating ADP to AMP. Hydrolyzes ATP and ADP equally well.

## Associated metabolites
Calcium; Magnesium; Phosphate